Organism: Homo sapiens
Source: iPTMnet

Substrates (phosphorylation sites) (2):
- NACA (nascent polypeptide associated complex subunit alpha): S43 (UniProt); PMID 15299025
- PPP1R14C (protein phosphatase 1 regulatory inhibitor subunit 14C): T73 (UniProt); PMID 12804574

Enzyme: ILK1
